Pathway figure: Induction of autoimmunity by pristane and other naturally-occurring hydrocarbons
Paper: Induction of autoimmunity by pristane and other naturally-occurring hydrocarbons. Westley H. Reeves, et al. Trends Immunol. ;30(9):455-464. PMC2746238, Figure 2
Possible Homo sapiens genes, matched automatically to the figure's text: CCR2, TLR4, TLR7, TLR3, TLR9, TLR8, MYD88, TBK1

Caption: A. TMPD stimulates IFNα and IFNß production by immature (Ly6Chi) monocytes. The IFN-I inducible chemokine MCP-1 (CCL2) is produced following intraperitoneal injection of TMPD and promotes the egress of immature monocytes bearing the markers CD11b, Ly6Chi, Mac-3, F4/80, and CCR2 (the receptor for MCP-1) from the bone marrow. These cells enter the circulation and are recruited to the inflamed peritoneal cavity. In mice treated with TMPD, the Ly6Chi monocytes down-that forms in response to the hydrocarbon. These cells persist for ∼3 days before undergoing programmed cell death (apoptosis). In mineral oil treated mice, the Ly6Chi monocytes rapidly mature in the peritoneum to CD11b+, Ly6C−, Mac-3+, F4/80+ cells with numerous endocytic vacuoles. In contrast to TMPD elicited monocytes, these cells do not produce IFNα or ß. B. IFN-I and pro-inflammatory cytokine production can be stimulated through four main cellular pathways employing different adaptor proteins or signaling intermediates: i.e. via TRIF (TLRs 3 and 4), MyD88 (TLRs 7, 8, and 9), IPS-1 (Rig-I like helicases, RLH)), and TBK1 (receptor not yet clearly defined). The endosomal recognition of unmethylated CpG motifs in DNA by TLR9 or of single stranded RNA by TLR7 or TLR8 leads to the activation of IFNα and ß gene expression via a pathway involving the adapter protein MyD88, several kinases (not shown), and the transcription factor interferon regulatory factor (IRF) 7. In contrast, the endosomal recognition of dsRNA by TLR3 or cell surface recognition of lipopolysaccharide (endotoxin) by TLR4 leads to IFNα and ß gene expression via a pathway involving the adapter protein TRIF, kinases, and the transcription factor IRF-3. In addition to the endosomal pathways, the recognition of cytoplasmic (viral) dsRNA by the RLH Rig-I or Mda5 leads to the activation of IFNα and ß gene expression via the adapter protein IPS-1 and the transcription factors IRF3 and IRF7. Cytoplasmic DNA is detected by receptors that remain to be fully elucidated and signal via the kinase TBK-1, resulting in IFNα and ß gene expression. All these pathways converge on nuclear factor kappa B (NFκB). The induction of IFNα and ß by TMPD relies exclusively on the TLR7-MyD88-IRF7 pathway, whereas the other three pathways are dispensable.
